Reaction: UDPglucose + 4-Coumaryl alcohol <-> UDP + 4-Hydroxycinnamyl alcohol 4-D-glucoside (SABIO-RK)